MNXR206389: reaction in the MetaNetX namespace

Reaction: (9Z)-octadecenoate (MNXM1364393) + 1-octadec-11-enoyl-sn-glycerol 3-phosphate (MNXM1560252) + 2 H(+) (MNXM1) = 1,2-dioctadec-11-enoyl-sn-glycerol 3-phosphate (MNXM90511) + H2O (WATER)
Mass and charge balanced.

The same reaction in each source database:
- VMH PLIPA1A181: Water + 1,2-dioctadec-11-enoyl-sn-glycerol 3-phosphate => octadecenoate (n-C18:1) + 2-octadec-11-enoyl-sn-glycerol 3-phosphate
- VMH PLIPA2A181: Water + 1,2-dioctadec-11-enoyl-sn-glycerol 3-phosphate => h + 1-octadec-11-enoyl-sn-glycerol 3-phosphate + octadecenoate (n-C18:1)
